BZW1: innate immunity interactions
Curated in InnateDB. Organism: Homo sapiens.

- CDK2 interacts with BZW1 (physical association). coimmunoprecipitation, embryonic stem cell line, PMID 21319273; affinity chromatography technology, PMID 21319273